Organism: Homo sapiens
Category: Metabolite Pathway / Drug Action

## Proteins
Protein kinase C alpha type (PRKCA, P17252); Myosin light chain kinase, smooth muscle (MYLK, Q15746); Histamine H1 receptor (HRH1, P35367); Voltage-dependent P/Q-type calcium channel subunit alpha-1A (CACNA1A, O00555); Voltage-dependent L-type calcium channel subunit beta-1 (CACNB1, Q02641); Voltage-dependent calcium channel subunit alpha-2/delta-2 (CACNA2D2, Q9NY47); Inositol 1,4,5-trisphosphate receptor type 1 (ITPR1, Q14643); Myosin light chain 3 (MYL3, P08590); Calmodulin-1 (CALM1, P0DP23); Phospholipase; Calmodulin; Kinase

## Genes in the diagram
GNAQ, PLCB1, PPP1CB

## Compounds and other labels in the diagram
Calcium; Chlorpromazine; diacylglycerol; Histamine; Inhibition; Inositol 1,4,5-trisphosphate; Magnesium; Manganese; Phosphatidylinositol 4,5-bisphosphate; Protein

## Summary
Chlorpromazine is an H1-antihistamine. H1-antihistamines interfere with the agonist action of histamine at the H1 receptor and are administered to attenuate inflammatory process in order to treat conditions such as allergic rhinitis, allergic conjunctivitis, and urticaria. H1-antihistamines act on H1 receptors in T-cells to inhibit the immune response, in blood vessels to constrict dilated blood vessels, and in smooth muscles of lungs and intestines to relax those muscles. H1-antihistamines interfere with the agonist action of histamine at the H1 receptor and are administered to attenuate inflammatory process in order to treat conditions such as allergic rhinitis, allergic conjunctivitis, and urticaria. H1-antihistamines act on H1 receptors in T-cells to inhibit the immune response, in blood vessels to constrict dilated blood vessels, and in smooth muscles of lungs and intestines to relax those muscles. Allergies causes blood vessel dilation which causes swelling (edema) and fluid leakage. Chlorpromazine also inhibits the H1 histamine receptor on bronchiole smooth muscle myocytes. This normally activates the Gq signalling cascade which activates phospholipase C which catalyzes the production of Inositol 1,4,5-trisphosphate (IP3) and Diacylglycerol (DAG). Because of the inhibition, IP3 doesn't activate the release of calcium from the sarcoplasmic reticulum, and DAG doesn't activate the release of calcium into the cytosol of the endothelial cell. This causes a low concentration of calcium in the cytosol, and it, therefore, cannot bind to calmodulin.Calcium bound calmodulin is required for the activation of myosin light chain kinase. This prevents the phosphorylation of myosin light chain 3, causing an accumulation of myosin light chain 3. This causes muscle relaxation, opening up the bronchioles in the lungs, making breathing easier.

## References
PMID 29126136, PMID 17139284, PMID 17016423, PMID 26499181, PMID 6387510, PMID 6385987, PMID 7925473, PMID 12508121, PMID 3417683, PMID 3357795, PMID 2789520, PMID 11118617, PMID 10760467, PMID 9628581, PMID 10198165

Pathway: Chlorpromazine H1 Antihistamine Smooth Muscle Relaxation Action Pathway (SMP0174967, PW176653)